AT4G33355, pathogenesis-related lipid-transfer family protein (Arabidopsis thaliana)
============================================================

Lipid-related gene in the LIPID MAPS Proteome Database (LMP010665). Gene ID 829472. UniProt Q2V3C1.

Alternate names: pathogenesis-related lipid-transfer family protein
Summary: Predicted to encode a PR (pathogenesis-related) protein. Belongs to the lipid transfer protein (PR-14) family with the following members: At2g38540/LTP1, At2g38530/LTP2, At5g59320/LTP3, At5g59310/LTP4, At3g51600/LTP5, At3g08770/LTP6, At2g15050/LTP7, At2g18370/LTP8, At2g15325/LTP9, At5g01870/LTP10, At4g33355/LTP11, At3g51590/LTP12, At5g44265/LTP13, At5g62065/LTP14, At4g08530/LTP15.
Function: Plant non-specific lipid-transfer proteins transfer phospholipids as well as galactolipids across membranes. May play a role in wax or cutin deposition in the cell walls of expanding epidermal cells and certain secretory tissues (By similarity). {ECO:0000250}.
Similarity: Belongs to the plant LTP family. {ECO:0000305}.
GO function: lipid binding (IEA)
GO process: lipid transport (IEA)
Domains: Bifunctional inhibitor/plant lipid transfer protein/seed storage helical domain; Plant lipid transfer protein/Par allergen